Drug: Ethyl piperidinoacetylaminobenzoate (JAN)
KEGG drug D01519
Also called: Ethyl p-(2-piperidinoacetamido)benzoate; Nichicaine (TN); Sulcain (TN)

Properties
- Formula: C16H22N2O3
- Exact mass: 290.1630
- Mol weight: 290.36

Efficacy
- Anesthetic (local)

Targets
- SCN1A
- SCN2A
- SCN3A
- SCN4A
- SCN5A
- SCN8A
- SCN9A
- SCN10A
- SCN11A

Classification
- Risk category of Japanese OTC drugs > Designated second-class OTC drugs > Inorganic and organic chemicals > Ethyl piperidinoacetylaminobenzoate
- Risk category of Japanese OTC drugs > Second-class OTC drugs > Inorganic and organic chemicals > Ethyl piperidinoacetylaminobenzoate
- Target-based classification of drugs > Ion channels > Voltage-gated ion channels > Sodium channels > SCN1A
- Target-based classification of drugs > Ion channels > Voltage-gated ion channels > Sodium channels > SCN2A
- Target-based classification of drugs > Ion channels > Voltage-gated ion channels > Sodium channels > SCN3A
- Target-based classification of drugs > Ion channels > Voltage-gated ion channels > Sodium channels > SCN4A
- Target-based classification of drugs > Ion channels > Voltage-gated ion channels > Sodium channels > SCN5A
- Target-based classification of drugs > Ion channels > Voltage-gated ion channels > Sodium channels > SCN8A
- Target-based classification of drugs > Ion channels > Voltage-gated ion channels > Sodium channels > SCN9A
- Target-based classification of drugs > Ion channels > Voltage-gated ion channels > Sodium channels > SCN10A
- Target-based classification of drugs > Ion channels > Voltage-gated ion channels > Sodium channels > SCN11A

Cross-references
- CAS: 41653-21-8
- PubChem: 7848582
- ChEBI: 31576
- LigandBox: D01519
- NIKKAJI: J87.242C
